Pathway figure: NOD-like receptor signaling pathway
Paper: A Systems Biology Approach to Characterize Biomarkers for Blood Stasis Syndrome of Unstable Angina Patients by Integrating MicroRNA and Messenger RNA Expression Profiling. Jie Wang, et al. Evid Based Complement Alternat Med. 2013;2013:510208. PMC3666437, F2

Caption: NOD-like receptor signaling pathway. Upregulated mRNAs were depicted in red by Search & Color Pathway in KEGG.
